Reaction: Lecithin (MNXM1107699) + H2O (WATER) = 12dag3p_BS (MNXM468358) + choline (MNXM90)
Not balanced or not checked.

The same reaction in each source database:
- ModelSEED: H2O + Lecithin = Choline + 12dag3p_BS

Names: Phospholipase D1; SPO14

Source identifiers: ModelSEED rxn30197
MetaNetX MNXR179161
